Organism: Aspergillus flavus NRRL3357

Genes, in cluster order
- cp1A (G4B84_002438; XP_041142152.1; 292 aa, -): 2OG-Fe(II)-dependent dioxygenase Cp1A
- cp1B (G4B84_002439; XP_041142153.1; 502 aa, -): ATP-grasp protein Cp1B
- cp1C (G4B84_002440; XP_041142154.1; 421 aa, -): decarboxylase Cp1C
- cp1D (G4B84_002441; XP_041142155.1; 462 aa, +): amide bond synthetase Cp1D

The cluster makes CPI-2 (FunBGCs FBGC00764).